Relations of Homo sapiens ADCK5 in PhosphoSitePlus, through Pathway Commons

ADCK5 controls phosphorylation of SOX9 [PMID 10805756, 11120880, 15889150, 19470758, 20039424, 21818404 and 5 more].